# ATP:D-mannose 6-phosphotransferase
KEGG reaction R01326

[Equation]
ATP + D-Mannose <=> ADP + D-Mannose 6-phosphate

[Compounds]
ATP (C00002, C10H16N5O13P3)
ADP (C00008, C10H15N5O10P2)
D-Mannose (C00159, C6H12O6)
D-Mannose 6-phosphate (C00275, C6H13O9P)

[Substrate-product pairs]
ATP / ADP (RC00002)
D-Mannose / D-Mannose 6-phosphate (RC00017)

[Pathways]
Fructose and mannose metabolism (map00051)
Amino sugar and nucleotide sugar metabolism (map00520)
Metabolic pathways (map01100)
Biosynthesis of nucleotide sugars (map01250)

[Modules]
GDP-Man biosynthesis, Man => GDP-Man (M01015)

[Enzymes]
hexokinase (EC 2.7.1.1)
mannokinase (EC 2.7.1.7)

[Orthologs]
hexokinase (HK, K00844): human HK1, HK2, HK3, HKDC1; budding yeast GLK1, EMI2, HXK1, HXK2, NGK1; Arabidopsis HXK3, HKL1, HXK2, ATHXK4, HXK1, HKL3

[Cross-references]
RHEA: 11031
